# LHB signalling
Organism: Mus musculus
Source: CellChatDB v2

Ligand -> receptor pairs (+ joins subunits):
1. Lhb -> Lhcgr (secreted signaling; KEGG: mmu04080)
2. Cga -> Lhcgr (secreted signaling; KEGG: mmu04080)

Ligand-side genes: Cga (Glycoprotein hormones alpha chain); Lhb (Lutropin subunit beta)
Receptor genes: Lhcgr (Lutropin-choriogonadotropic hormone receptor)